HbO2_HbCO2_diss_0 (Physiome JSim model)

MODEL NUMBER: 0149 MODEL NAME: HbO2_HbCO2_diss SHORT DESCRIPTION: Blood HbO2 and HbCO2 Dissociation Curves at Varied O2, CO2, pH, 2,3-DPG and Temperature Levels. Based directly on Dash et al. 2010 errata reprint. ----------------------------------------------------------------------------- ----------------------------------------------------------------------------- DETAILED DESCRIPTION: ABSTRACT: New mathematical model equations for O2 and CO2 saturations of hemoglobin (SHbO2 and SHbCO2) are developed here from the equilibrium binding of O2 and CO2 with hemoglobin inside RBCs. They are in the form of an invertible Hill-type equation with the apparent Hill coefficients KHbO2 and KHbCO2 in the expressions for SHbO2 and SHbCO2 dependent on the levels of O2 and CO2 partial pressures (PO2 and PCO2), pH, 2,3-DPG concentration, and temperature in blood. The invertibility ofmol2ml these new equations allows PO2 and PCO2 to be computed efficiently from SHbO2 and SHbCO2 and vice-versa. The oxyhemoglobin (HbO2) and carbamino-hemoglobin (HbCO2) dissociation curves computed from these equations are in good agreement with the published experimental and theoretical curves in the literature. The model solutions describe that, at standard physiological conditions, the hemoglobin is about 97.2% saturated by O2 and the amino group of hemoglobin is about 13.1% saturated by CO2. The O2 and CO2 content in whole blood are also calculated here from the gas solubilities, hematocrits, and the new formulas for SHbO2 and SHbCO2. Because of the mathematical simplicity and invertibility, these new formulas can be conveniently used in the modeling of simultaneous transport and exchange of O2 and CO2 in the alveoli-blood and blood-tissue exchange systems.
The equations for O2 and CO2 saturations of hemoglobin (SHbO2 and SHbCO2) are derived by considering the various kinetic reactions involving the binding of O2 and CO2 with hemoglobin in RBCs:
kf1p K1dp 1. CO2+H2O <--> H2CO3 <--> HCO3- + H+; K1=(kf1p/kb1p)*K1dp kb1p K1 = 7.43e-7 M, K1dp = 5.5e-4 M
kf2p K2dp 2. CO2+HbNH2 <--> HbNHCOOH <--> HbNHCOO- + H+; K2=(kf2p/kb2p)*K2dp kb2p K2 = 2.95e-5, K2dp = 1.0e-6 M
kf3p K3dp 3. CO2+O2HbNH2 <--> O2HbNHCOOH <--> O2HbNHCOO- + H+; K3=(kf3p/kb3p)*K3dp kb3p K3 = 2.51e-5, K3dp = 1.0e-6 M
kf4p 4. O2+HbNH2 <--> O2HbNH2; K4p=K4dp*func([O2],[H+],[CO2],[DPG],T) kb4p K4dp and K4p are to be determined
func = ([O2]/[O2]s)^n0*([H+]s/[H+])^n1*([CO2]s/[CO2])^n2* ([DPG]s/[DPG])^n3*(Temps/Temp)^n4
K5dp 5. HbNH3+ <--> HbNH2 + H+; K5 = 2.63e-8 M
K6dp 6. O2HbNH3+ <--> O2HbNH2 + H+; K6 = 1.91e-9 M
The association and dissociation rate constants of O2 with hemoglobin is assumed to be dependent on [O2], [H+], [CO2], [DPG] and temperature (Temp) such that the equilibrium constant K4p is proportional to ([O2]/[O2]s)^n0, ([H+]s/[H+])^n1, ([CO2]s/[CO2])^n2, ([DPG]s/[DPG])^n3, and (Temps/Temp)^n4. The problem is to estimate the values of the proportionality constant K4dp and the indices n0, n1, n2, n3 and n4 such that SHbO2 is 50% at pO2 = 26.8 mmHg, pH = 7.24, pCO2 = 40 mmHg, [DPG] = 4.65 mM and Temp = 37 C in RBCs and the HbO2 dissociation curve shifts appropriately w.r.t. pH and pCO2.
SHORTCOMINGS/GENERAL COMMENTS: - Specific inadequacies or next level steps - Temperature is still unitless but assumed to be Celsius.
KEY WORDS: oxygen, O2, carbon dioxide, CO2, Hb, hemoglobin, oxyhemoglobin, carbamino-hemoglobin, dissociation curves, pH, 2,3-diphosphoglycerate, 2,3-DPG, 2,3-bisphosphoglycerate, 2,3-BPG, temperature effects, O2-CO2 interactions, Bohr effects, Haldane effects, Publication
REFERENCES: Dash, R.K. and Bassingthwaighte, J.B., Blood HbO2 and HbCO2 Dissociation Curves at Varied O2, CO2, pH, 2,3-DPG and Temperature Levels, Ann Biomed Eng (erratum reprint 38:04 (Apr 2010) pp. 1683-1701.
Dash, R.K. and Bassingwaighte, J.B., Simultaneous Blood-Tissue Exchange of Oxygen, Carbon Dioxide, Bicarbonate, and Hydrogen Ion, Ann Biomed Eng, Vol 34:7 (Jul 2006) pp.1129-1148.
REVISION HISTORY: Original Author : JBB Date: 06/12/08 Revised by : BEJ Date: 12/1/09 Revision: 1) Changed modelname from SHbO2 to HbO2_HbCO2_diss 2) Update format of comments Revised by : BEJ Date: 6/21/10 Revision: 1) Added unit checking to model, added consts where needed for unit balance. Revised by : BEJ Date: 26/feb/14: add keyword, copyright Revised by: BEJ:17oct31: Added/fixed units for variables of units ml gas per 100ml blood, plasma, rbcs - CO2freepl2, CO2bicarbpl2, O2freepl2 should be ml of gas per 100ml of plasma (not M). - CO2freerbc2, CO2bicarbrbc2, O2freerbc2, CO2boundrbc2, O2boundrbc2 should be ml of gas per 100ml of RBCs (not M). - CO2content, and O2content should be ml of gas per 100ml of blood (not M). - 2225.6 is the factor used to convert mol of gas to mL of gas, then divide by 10 to get 100 ml: Example: CO2content = 22256*CO2total/10; // ml CO2 per 100 ml blood Though it is not stated, that factor (2225.6) is for 20 C, while typically it should be the value at 37 C (difference may be negligible).
When citing JSim please use this reference: Butterworth E, Jardine BE, Raymond GM, Neal ML, Bassingthwaighte JB. JSim, an open-source modeling system for data analysis [v3; ref status: indexed, http://f1000r.es/3n0] F1000Research 2014, 2:288 (doi: 10.12688/f1000research.2-288.v3)


Rules and equations
- CO2freepl1 = Wpl * (1 - Hct) * alphaCO2 * pCO2
- alphaCO20 = fact * 30.7
- O20 = alphaO20 * pO20
- CO20 = alphaCO20 * pCO20
- Hp0 = 10^(pH0 * (-1))
- pHpl0 = pH0 - log10(Rrbc)
- C500 = alphaO20 * P500
- CO2freepl2 = mol2ml * CO2freepl1 * 0.1
- CO2freerbc1 = Wrbc * Hct * alphaCO2 * pCO2
- CO2freerbc2 = mol2ml * CO2freerbc1 * 0.1
- CO2bicarbpl1 = Wpl * (1 - Hct) * K1 * alphaCO2 * pCO2 / Hppl
- CO2bicarbpl2 = mol2ml * CO2bicarbpl1 * 0.1
- CO2bicarbrbc1 = Wrbc * Hct * Rrbc * K1 * alphaCO2 * pCO2 / Hppl
- CO2bicarbrbc2 = mol2ml * CO2bicarbrbc1 * 0.1
- CO2boundrbc1 = Hct * Hbrbc * SHbCO2 * 4
- CO2boundrbc2 = mol2ml * CO2boundrbc1 * 0.1
- Wbl = (1 - Hct) * Wpl + Hct * Wrbc
- alphaO2 = fact * (1.37 - Tempdiff * 0.0137 + Tempdiff^2 * 0.00058)
- alphaCO2 = fact * (30.7 - Tempdiff * 0.57 + Tempdiff^2 * 0.02)
- pK1 = 6.091 - pHpldiff * 0.0434 + Tempdiff * pHpldiff * 0.0014
- K1 = 10^(pK1 * (-1))
- pHpl = pH - log10(Rrbc)
- Hppl = 10^(pHpl * (-1))
- Hp = 10^(pH * (-1))
- CO2 = alphaCO2 * pCO2
- P501 = 1 * 26.765 - 21.279 * pHdiff + 8.872 * pHdiff^2
- P502 = 1 * 26.8 + pCO2diff * 0.0428 + 3.64e-05 * pCO2diff^2
- P503 = 1 * 26.78 + 795.634 * DPGdiff - 19660.9 * DPGdiff^2
- P504 = 1 * 26.75 + 1.4945 * Tempdiff + 0.04335 * Tempdiff^2 + 0.0007 * Tempdiff^3
- C501 = alphaO20 * P501
- C502 = alphaO20 * P502
- C503 = alphaO20 * P503
- C504 = alphaO2 * P504
- K4dp = Kratio10 * (O20 / constMolar)^n0 / (C500 / constMolar)^nhill / constMolar
- n1 = {1 if abs(pH - pH0) < 1e-06; otherwise (log10(Kratio21 * 1) - nhill * log10(C501 * 1)) / (pH - pH0)}
- n2 = {1 if abs(pCO2 - pCO20) < 1e-06; otherwise (log10(Kratio22 * 1) - nhill * log10(C502 * 1)) / (log10(CO20 * 1) - log10(CO2 * 1))}
- O2 = alphaO2 * time
- n3 = {1 if abs(DPG - DPG0) < 1e-06; otherwise (log10(Kratio20 * 1) - nhill * log10(C503 * 1)) / (log10(DPG0 * 1) - log10(DPG * 1))}
- K4p = K4dp * (O2 / O20)^n0 * Term5
- n4 = {1 if abs(Temp - Temp0) < 1e-06; otherwise (log10(Kratio20 * 1) - nhill * log10(C504 * 1)) / (log10(Temp0) - log10(Temp))}
- pCO2diff = pCO2 - pCO20
- pHdiff = pH - pH0
- DPGdiff = DPG - DPG0
- Tempdiff = Temp - Temp0
- pHpldiff = pHpl - pHpl0
- Term1 = K2p * (1 + K2dp / Hp)
- KHbO2 = K4p * (Term2 * CO2 + Term4) / (Term1 * CO2 + Term3)
- KHbCO2 = (Term1 + Term2 * K4p * O2) / (Term3 + Term4 * K4p * O2)
- SHbO2 = KHbO2 * O2 / (1 + KHbO2 * O2)
- SHbCO2 = KHbCO2 * CO2 / (1 + KHbCO2 * CO2)
- O2free = Wbl * alphaO2 * time
- O2bound = Hct * Hbrbc * SHbO2 * 4
- O2total = O2free + O2bound
- Term2 = K3p * (1 + K3dp / Hp)
- O2content = mol2ml * O2total * 0.1
- Term3 = 1 + Hp / K5dp
- CO2free = Wbl * alphaCO2 * pCO2
- Term4 = 1 + Hp / K6dp
- CO2bicarb = ((1 - Hct) * Wpl + Hct * Wrbc * Rrbc) * K1 * alphaCO2 * pCO2 / Hppl
- Term5 = (Hp0 / Hp)^n1 * (CO20 / CO2)^n2 * (DPG0 / DPG)^n3 * (Temp0 / Temp)^n4
- Term10 = K2p * (1 + K2dp / Hp0)
- Term20 = K3p * (1 + K3dp / Hp0)
- Term30 = 1 + Hp0 / K5dp
- Term40 = 1 + Hp0 / K6dp
- K4tp = K4dp / (O20 / constMolar)^n0
- Kratio10 = (Term10 * CO20 + Term30) / (Term20 * CO20 + Term40)
- K2p = K2 / K2dp
- K3p = K3 / K3dp
- CO2bound = Hct * Hbrbc * SHbCO2 * 4
- CO2total = CO2free + CO2bicarb + CO2bound
- CO2content = mol2ml * CO2total * 0.1
- HbNH2 = Hbrbc / (Term1 * CO2 + Term3 + K4p * O2 * (Term2 * CO2 + Term4))
- HbNH3p = HbNH2 * Hp / K5dp
- O2HbNH2 = K4p * O2 * HbNH2
- O2HbNH3p = O2HbNH2 * Hp / K6dp
- Kratio11 = (Term1 * CO20 + Term3) / (Term2 * CO20 + Term4)
- HbNHCOOH = K2p * CO2 * HbNH2
- Kratio12 = (Term10 * alphaCO20 * pCO2 + Term30) / (Term20 * alphaCO20 * pCO2 + Term40)
- HbNHCOOm = K2dp * HbNHCOOH / Hp
- Kratio20 = Kratio10 / K4tp
- O2HbNHCOOH = K3p * CO2 * O2HbNH2
- Kratio21 = Kratio11 / K4tp
- Kratio22 = Kratio12 / K4tp
- n0 = nhill - 1
- fact = 1 / Wpl * 1 * 1e-06
- alphaO20 = fact * 1.37
- O2HbNHCOOm = K3dp * O2HbNHCOOH / Hp
- SHbO2kin = (O2HbNH2 + O2HbNH3p + O2HbNHCOOH + O2HbNHCOOm) / Hbrbc
- SHbCO2kin = (HbNHCOOH + HbNHCOOm + O2HbNHCOOH + O2HbNHCOOm) / Hbrbc
- O2freepl1 = Wpl * (1 - Hct) * alphaO2 * time
- O2freepl2 = mol2ml * O2freepl1 * 0.1
- O2freerbc1 = Wrbc * Hct * alphaO2 * time
- O2freerbc2 = mol2ml * O2freerbc1 * 0.1
- O2boundrbc1 = Hct * Hbrbc * SHbO2 * 4
- O2boundrbc2 = mol2ml * O2boundrbc1 * 0.1

Parameters
Hct = 0.45; mol2ml = 22267.4 ml/mol; pO20 = 100 mmHg; Rrbc = 0.69; Wrbc = 0.65; P500 = 26.8 mmHg; pH = 7.24; K6dp = 1.91e-08 M; K5dp = 2.63e-08 M; DPG0 = 0.00465 M; DPG = 0.00465 M; Wpl = 0.94
K3dp = 1e-06 M; pH0 = 7.24; K3 = 2.51e-05; K2 = 2.95e-05; K2dp = 1e-06 M; nhill = 2.7; pCO2 = 40 mmHg; Temp = 37; pCO20 = 40 mmHg; Temp0 = 37; Hbrbc = 0.00518 M; constMolar = 1 M